Curated chemical-gene interactions, Comparative Toxicogenomics Database
Organism: Rattus norvegicus

The compound results in increased expression of mRNA:
- Bcat1, Lmcd1, Spp1, Timp1 (PMID 23558518)
- Il1b, Il6, Nos2, Tnf (PMID 15135310)
- Mir122 (PMID 23143187)
- Ptgs2 (PMID 11446826)
- Tgfb1 (PMID 11063159)
- Tgfbr1 (PMID 18564211)

The compound results in increased expression of protein:
- Afp (PMID 61145)
- Cyp2b1 (PMID 10445401)

The compound affects the localization of protein:
- Prkcd (PMID 12755590)
- Rela (PMID 14657518)

The compound results in decreased expression of protein:
- Cyp3a2 (PMID 10445401)

The compound results in increased activity of protein:
- Gpt (PMID 11394713)

The compound results in increased secretion of protein:
- Gpt (PMID 12755590)

The compound results in increased phosphorylation of protein:
- Prkcd (PMID 12755590)

Interactions in context:
- 1-(5-Isoquinolinesulfonyl)-2-Methylpiperazine inhibits the reaction [the compound results in increased secretion of GPT protein] (PMID 12755590)
- Caffeine promotes the reaction [the compound results in increased activity of GPT protein] (PMID 11394713)
- chelerythrine inhibits the reaction [the compound results in increased secretion of GPT protein] (PMID 12755590)
- Fomepizole inhibits the reaction [Caffeine promotes the reaction [the compound results in increased activity of GPT protein]] (PMID 11394713)
- Genistein inhibits the reaction [the compound results in increased secretion of GPT protein] (PMID 12755590)
- rottlerin inhibits the reaction [the compound results in increased secretion of GPT protein] (PMID 12755590)
- the compound results in increased expression of and results in increased secretion of PCOLCE protein (PMID 26396155)
- Fomepizole inhibits the reaction [the compound affects the localization of PRKCD protein] (PMID 12755590)
- the compound promotes the reaction [Lipopolysaccharides results in increased expression of PTGS2 mRNA] (PMID 11446826)
- 15-deoxyprostaglandin J2 inhibits the reaction [the compound affects the localization of RELA protein] (PMID 14657518)
- Tamoxifen inhibits the reaction [the compound results in increased expression of TGFB1 mRNA] (PMID 18564211)
- Tamoxifen inhibits the reaction [the compound results in increased expression of TGFBR1 mRNA] (PMID 18564211)

Effects on cell and tissue processes:
- the compound results in increased cell death, in Hepatocytes (PMID 2598304)
- the compound results in increased cell death, in Hepatocytes, Cells, Cultured (PMID 2840217, 8448811)
- Calcium inhibits the reaction [the compound results in increased cell death], in Hepatocytes, Cells, Cultured (PMID 8448811)
- Disulfiram promotes the reaction [the compound results in increased cell death], in Hepatocytes (PMID 2598304)
- Disulfiram promotes the reaction [the compound results in increased cell death], in Hepatocytes, Cells, Cultured (PMID 2840217)
- Ditiocarb promotes the reaction [the compound results in increased cell death], in Hepatocytes, Cells, Cultured (PMID 2840217)
- Vitamin E inhibits the reaction [the compound results in increased cell death], in Hepatocytes (PMID 2598304)
- [Vitamin E results in increased activity of Calcium] affects the reaction [Calcium inhibits the reaction [the compound results in increased cell death]], in Hepatocytes, Cells, Cultured (PMID 8448811)
- the compound results in increased membrane lipid catabolic process, in Hepatocytes (PMID 2598304)
- the compound results in increased membrane lipid catabolic process, in Hepatocytes, Cells, Cultured (PMID 2840217, 8448811)
- Calcium inhibits the reaction [the compound results in increased membrane lipid catabolic process], in Hepatocytes, Cells, Cultured (PMID 8448811)
- Disulfiram inhibits the reaction [the compound results in increased membrane lipid catabolic process], in Hepatocytes (PMID 2598304)
- Disulfiram inhibits the reaction [the compound results in increased membrane lipid catabolic process], in Hepatocytes, Cells, Cultured (PMID 2840217)
- Ditiocarb inhibits the reaction [the compound results in increased membrane lipid catabolic process], in Hepatocytes, Cells, Cultured (PMID 2840217)
- Vitamin E inhibits the reaction [the compound results in increased membrane lipid catabolic process], in Hepatocytes (PMID 2598304)
- the compound results in increased response to oxidative stress, in Hepatocytes, Cells, Cultured (PMID 8448811)

Compound: allyl alcohol (MeSH C006463)
